Ionizing radiation damage mechanism
Review of the Efficacy and Mechanisms of Traditional Chinese Medicines as a Therapeutic Option for Ionizing Radiation Induced Damage. Xiaomeng Zhang, et al. Front Pharmacol. 2021;12:617559. PMC7917257, F1

Schematic diagram of ionizing radiation damage mechanism. The damage of ionizing radiation to cell structure mainly has two ways: the direct damage to DNA and the indirect damage from accumulated ROS. DNA damage response and repair induced by ionizing radiation can lead to cell cycle arrest and activate DNA homologous recombination (HR) or non-homologous end joining (NHEJ) repair. DNA damage induces the phosphorylation of P53, promotes the expression of Bax and other apoptotic proteins, promotes the release of Cytochrome C from mitochondria, and activates Caspase from the intrinsic apoptosis pathway. P53 can induce the expression of downstream death receptors and death ligands, which triggers the extrinsic apoptosis pathway. Oxidative stress caused by ROS overproduction triggers DNA double-strand breaks that continue and exacerbate DNA damage. It also induces mitochondrial dysfunction and intrinsic apoptotic cascade reaction. Ionizing radiation increases the secretion of inflammatory factors and induces immune responses. Inflammatory factors and oxidative damage are involved in regulating cell fate, including autophagy, pyroptosis and senescence.

Candidate Homo sapiens genes, from OCR of the figure and alias matching: BAX, BCL2, CASP1, CASP2, CASP8, CASP9, CASP14, CASP12, CASP3, CASP4, CASP5, CASP6, CASP7, CASP10
